PKA regulatory subunit [cytosol]
Signalling relations curated in SPIKE. Organism: Homo sapiens.
PKA regulatory subunit [cytosol]

- Family with members: PRKAR2A, PRKAR2B, PRKAR1B, PRKAR1A
- Member of: PKA (PRKA) (complex)